Operon: ybgC-tolQRA
Species: Escherichia coli K-12 MG1655
Database: RegulonDB 14.5
Location: 774752-777607, forward strand
Promoter sequences: the transcription start is the capital letter

Genes in order:
1. ybgC (b0736): esterase/thioesterase
2. tolQ (b0737): energy transducing Tol complex motor protein TolQ
3. tolR (b0738): energy transducing Tol complex motor protein TolR
4. tolA (b0739): energy transducing Tol complex protein TolA

Transcription units:
- ybgC, tolQ, tolR, tolA. Strong evidence, PMID 8763928.
